Text mining of the figure suggests these Homo sapiens genes: APC, CES1, CES2, ABCB1, UGT1A1, ABCC2

Caption: Transport pathway of irinotecan.Notes: A prodrug, irinotecan, is moved into hepatic cells by passive effusion. Activation to an active form, SN-38, is mediated by CES1/2. Deactivation to an inactive form, SN-38G (glucuronidated SN-38), is mainly mediated by UGT1A1. A part of SN-38G is hydrolyzed to SN-38 by bacterial β-glucosidase. Moreover, irinotecan is degraded to APC and NPC metabolites by CYP3A4/5. Irinotecan and metabolites are transported by P-glycoprotein, a protein of the cell membrane that pumps foreign substances out of cells, which is encoded by ABCB1 gene. Biliary excretion of SN-38G is mainly mediated by the MRP2/ABCC2.Abbreviations: APC, 7-ethyl-10-[4-N-(5-aminopentanoic acid)-1-piperidino] carbonyloxycamptothecin; CES1/2, carboxylesterases 1 and 2; CYP3A4/5, cytochrome P450 isoforms 3A4 and 3A5; MRP2/ABCC2, multidrug resistance associated protein-2; NPC, 7-ethyl-10-(4-amino-1-piperidino) carbonyloxycamptothecin; SN-38, 7-ethyl-10-hydroxycamptothecin; UGT1A1, uridine diphosphate glucuronosyltransferase 1A1.
Paper: UGT1A1 polymorphisms in cancer: impact on irinotecan treatment. Masashi Takano, et al. Pharmgenomics Pers Med. 2017;10:61-68. PMC5338934, F1
Pathway figure: Transport pathway of irinotecan.Notes: A prodrug, irinotecan, is moved into hepatic cells by passive effusion
